HIR2 (SGD:S000005564)
GO-CAM causal activity model. Organism: Saccharomyces cerevisiae S288C.

Annotated activities:
- HIR2 acts in negative regulation of transcription by RNA polymerase III [genetic interaction: PMID 23962978]
- HIR2 acts in negative regulation of transcription by RNA polymerase II (input HTA1; input HTB1) [direct assay: PMID 9001207]
- HIR2 acts in transcription elongation-coupled chromatin remodeling [genetic interaction: PMID 16449659]
- HIR2 acts in chromatin organization [direct assay: PMID 16264190]
- HIR2 has transcription corepressor activity [direct assay: PMID 9001207]
Other statements:
- HIR2 (contributes to DNA binding) [direct assay: PMID 16264190]
- HIR2 (contributes to nucleosome binding) [mutant phenotype: PMID 16264190]
- HIR2 (located in cytosol) [direct assay: PMID 22932476]
- HIR2 (located in nucleus) [direct assay: PMID 8417331]
- HIR2 (part of HIR complex) [direct assay: PMID 16303565]